Ortholog: ubiquinol oxidase
KEGG ortholog K17893
Symbol: AOX1, AOX2
EC: 1.10.3.11

[Reactions catalysed]
  2 Ubiquinol + Oxygen <=> 2 Ubiquinone + 2 H2O (R09504)

[Functional classification]
  KEGG Orthology (KO) > Not Included in Pathway or Brite > Unclassified: metabolism > Enzymes with EC numbers
  Enzymes > 1. Oxidoreductases > 1.10  Acting on diphenols and related substances as donors > 1.10.3  With oxygen as acceptor > 1.10.3.11  ubiquinol oxidase (non-electrogenic)

[Genes in model organisms]
  Arabidopsis thaliana (thale cress): AOX1D, AOX1B, AOX1A, AOX1C, IM, AOX2
  Oryza sativa japonica (Japanese rice): 4329156, 4330432, AOX1, 4336875, 4337339

[Cross-references]
  RN: R09504

[References]
  Siedow JN et al. The active site of the cyanide-resistant oxidase from plant mitochondria contains a binuclear iron center. FEBS Lett 362:10-4 (1995) PMID:7698344
  Williams BA et al. A broad distribution of the alternative oxidase in microsporidian parasites. PLoS Pathog 6:e1000761 (2010) doi:10.1371/journal.ppat.1000761
